The LNG1 data set
A categorical network approach for discovering differentially expressed regulations in cancer. Nikolay Balov. BMC Med Genomics. 2013;6(Suppl 3):S1-S1. PMC3980263, Figure 3

Pathway analysis of the LNG1 data set. Four estimated BNKL networks with edges shown in red(first class) and blue(second class) are overlaid on the corresponding KEGG pathways with edges drawn in gray. When available, also indicated are the type of regulations - activation (normal arrowhead) and inhibition (tee arrowhead).

Possible Homo sapiens genes, matched automatically to the figure's text: BCL2, CYCS, DRD2, EGF, NOS2, PIK3R3, FHIT, CASP9, CDKN2B, GNAS, EGFR, TUBB, ADCY6, GRB2, CHUK, BIRC3, PRKACA, NFKBIA, E2F3, SKP2, KRAS, SRC, GNAQ, SLC4A2, HMGCR, ABCG2, MAPK7, NR0B2, TP53, RHOA, CACYBP, PORCN, NLK, LRP6, SENP2, CXXC4, FBXW2, GSK3B, VANGL2, CREBBP, SMAD4
